Organism: Mus musculus

Ligands in cell-cell communication lists:
1. Fga (Fibrinogen alpha chain): listed by Baccin 2020, Cain 2020, LIANA mouse consensus, NicheNet v1, OmniPath ligrecextra, Skelly 2018; predicted; secreted ligand; curators' verdict: not expressed; PMID 11900554
2. Angptl4 (Angiopoietin-related protein 4): listed by CellChatDB v2, ConnectomeDB2025, LIANA mouse consensus; ANGPTL signalling; secreted signaling; inferred from the human pair; PMID 30049845, 21841165
3. [this receptor] (Cadherin-5): listed by Baccin 2020, CellChatDB v2, NicheNet v1; [this receptor] signalling; cell-cell contact; KEGG: mmu04514; membrane ligand; curators' verdict: correct
4. Fgb (Fibrinogen beta chain): listed by ConnectomeDB2025, LIANA mouse consensus; inferred from the human pair; PMID 19413351
5. Lgals3 (Galectin-3): listed by ConnectomeDB2025; inferred from the human pair; PMID 28364041

Receptor: Cdh5
Protein name: Cadherin-5